Docosapentaenoic acid (cpd16301) in ModelSEED biochemistry

formula C22H33O2, charge -1, mass 329.0; SMILES CC/C=C\C/C=C\C/C=C\C/C=C\C/C=C\CCCCCC(=O)[O-]; InChIKey YUFFSWGQGVEMMI-JLNKQSITSA-M

Synonyms: (7Z,10Z,13Z,16Z,19Z)-Docosa-7,10,13,16,19-pentaenoic acid; (7Z,10Z,13Z,16Z,19Z)-Docosapentaenoic acid; (7Z,10Z,13Z,16Z,19Z)-docosa-7,10,13,16,19-pentaenoate; (7Z,10Z,13Z,16Z,19Z)-docosa-7,10,13,16,19-pentaenoic acid; (7Z,10Z,13Z,16Z,19Z)-docosa-7,10,13,16,19-pentenoate; (7Z,10Z,13Z,16Z,19Z)-docosapentaenoate; all-cis-7,10,13,16,19-docosapentaenoate; C22:5(omega-3)(1-)

KEGG C16513; MetaCyc CPD-13792; ChEBI 77224; BiGG clpnd

Formed in:
- H2O + (7Z,10Z,13Z,16Z,19Z)-Docosapentaenoyl-CoA => CoA + H+ + Docosapentaenoic acid (rxn11724, EC 3.1.2.-)
- H2O + DOCOSAPENTAENOYL-ACP <=> ACP + Docosapentaenoic acid (rxn23315, EC 3.1.2.14)
- H2O + docosapentaenoyl-CoA <=> CoA + H+ + Docosapentaenoic acid (rxn28229, EC 3.1.2.14)
Consumed in:
- O2 + Docosapentaenoic acid + Donor-H2 <=> 2 H2O + H+ + Docosahexaenoic acid + Acceptor (rxn23189)
- O2 + 2 H+ + Docosapentaenoic acid + Donor-H2 <=> H2O + Sulfur-Acceptors + 13R-hydroxy-(7Z,10Z,14E,16Z,19Z)-docosapentaenoate (rxn52703)
- O2 + Docosapentaenoic acid => 17-hydroperoxy-(7Z,10Z,13Z,15E,19Z)-docosapentaenoate (rxn53023)
- O2 + Docosapentaenoic acid => 14-hydroperoxy-(7Z,10Z,12E,16Z,19Z)-docosapentaenoate (rxn53024)
- O2 + Docosapentaenoic acid + reduced [NADPH--hemoprotein reductase] <=> H2O + H+ + 19,20-epoxy-(7Z,10Z,13Z,16Z)-docosatetraenoate + oxidized [NADPH--hemoprotein reductase] (rxn53073)
- O2 + Docosapentaenoic acid + reduced [NADPH--hemoprotein reductase] <=> H2O + H+ + 16,17-epoxy-(7Z,10Z,13Z,19Z)-docosatetraenoate + oxidized [NADPH--hemoprotein reductase] (rxn53074)
- O2 + Docosapentaenoic acid + reduced [NADPH--hemoprotein reductase] <=> H2O + H+ + 13,14-epoxy-(7Z,10Z,16Z,19Z)-docosatetraenoate + oxidized [NADPH--hemoprotein reductase] (rxn53075)
- O2 + Docosapentaenoic acid + reduced [NADPH--hemoprotein reductase] <=> H2O + H+ + 10,11-epoxy-(7Z,13Z,16Z,19Z)-docosatetraenoate + oxidized [NADPH--hemoprotein reductase] (rxn53076)
- 2 O2 + Docosapentaenoic acid => (10,17)-dihydroperoxy-(7Z,11Z,13Z,15E,19Z)-docosapentaenoate (rxn53085)